Organism: Shewanella sp. (strain MR-4)

Member: Putrebactin synthase, gene pubC (Shewmr4_1452), UniProt P0DXD6, EC 6.3.2.63
  2 N-(3-carboxypropanoyl)-N-hydroxyputrescine + 2 ATP => putrebactin + 2 AMP + 2 diphosphate + 2 H(+) [RHEA:79279] PMID:18630910
  2 N-(3-carboxypropanoyl)-N-hydroxyputrescine + ATP => pre-putrebactin + AMP + diphosphate + H(+) [RHEA:79283] PMID:18630910
  pre-putrebactin + ATP => putrebactin + AMP + diphosphate + H(+) [RHEA:79287] PMID:18630910
  Regulation: Requires Mg(2+) for activity.
  Evidence for the pathway: experimental (PMID:18630910)

Pathway: Siderophore biosynthesis in Shewanella sp. (strain MR-4).
